microRNA: hsa-miR-2277-3p
Species: Mus musculus
Database: miRTarBase
Content: experimentally tested microRNA to target interactions; genes are those of the organism named

Weak evidence from HITS-CLIP聽, PMID 24038734 (1):
Ankrd69
